Compound: Bolasterone
KEGG compound C14475
Also called: 7alpha,17alpha-Dimethyltestosterone; 17beta-Hydroxy-7alpha,17-dimethylandrost-4-en-3-one; U19763

Properties:
- Formula: C21H32O2
- Exact mass: 316.2402
- Mol weight: 316.48

Classification:
- Lipids > ST  Sterol lipids > ST02 Steroids > ST0202 C19 steroids (androgens) and derivatives

Comment:
- Same as: D03144

Cross-references:
- CAS: 1605-89-6
- PubChem: 17395475
- ChEBI: 34583
- LIPIDMAPS: LMST02020017
- J-GLOBAL: J7.528K
